NAD salvage 3 (Mouse)
Organism: Mus musculus
Type: Gene Ontology causal activity model

Activities:
1. nicotinamide phosphoribosyltransferase activity, enabled by Nampt [direct assay: PMID 15381699, PMID 25223558]
   nicotinamide => NMN(-)
   occurs in: mitochondrial matrix [PMID 31553812]
   part of: NAD+ biosynthetic process via the salvage pathway (part of biosynthetic process (primary output NADP(3-)); primary output NAD(1-); primary input nicotinamide) [PMID 31553812]
2. nicotinamide-nucleotide adenylyltransferase activity, enabled by Nmnat3 [direct assay, mutant phenotype: PMID 25223558, PMID 31553812]
   NMN(-) => NAD(1-)
   occurs in: mitochondrial matrix [PMID 20126265, PMID 31553812]
   part of: NAD+ biosynthetic process via the salvage pathway (part of biosynthetic process (primary output NADP(3-)); primary output NAD(1-); primary input nicotinamide) [PMID 31553812]
3. NAD+ kinase activity, enabled by Nadk2 [mutant phenotype: PMID 28923496]
   NAD(1-) => NADP(3-)
   occurs in: mitochondrial matrix [PMID 28923496]
   part of: biosynthetic process (primary output NADP(3-)) [PMID 28923496]

Gene products: Nadk2, Nampt, Nmnat3